Organism: Drosophila melanogaster

Components:
GCS2alpha (UniProt Q7KMM4)
GCS2beta (UniProt Q9VJD1)

EC: 3.2.1.207
Rhea reactions: RHEA:55996, RHEA:56000
Evidence: biological system reconstruction evidence based on inference from background scientific knowledge used in manual assertion (ECO:0005547)
References: PMID 24785692

Complex: Glucosidase II complex
Complex Portal accession: CPX-26748

Glycoside hydrolase which catalyzes trimming of the terminal glucose residues of N‐glycan in glycoprotein processing in the endoplasmic reticulum. Glc3Man9GlcNAc2 is attached to nascent glycoproteins and presents various carbohydrate epitopes to lectins operating as molecular chaperones, cargo receptors, and degradation mediators. The D1 branch of the initial glycoform is capped by a triglucosyl moiety, Glc-alpha1,2-Glc-alpha1,3-Glc. Glucosidase I (Q9VZ04) removes the outermost alpha1,2-linked glucose from the D1 branch and then glucosidase II trims the second and third alpha1,3-linked glucose residues by catalyzing hydrolyses at the Glc-alpha1,3-Glc and Glc-alpha1,3-Man glycosidic linkages. This triggers disengagement of glycoproteins from chaperone complexes for anterograde transport to the Golgi apparatus if they are successfully folded.

Gene Ontology: glucosidase II complex (GO:0017177); N-glycan processing (GO:0006491); Glc2Man9GlcNAc2 oligosaccharide glucosidase activity (GO:0106407); endoplasmic reticulum lumen (GO:0005788)